Organism: Saccharomyces cerevisiae S288C
Source: YeastPathways SGD 22.5

Reaction steps:
1. 4 H2O + GTP => 3 H+ + 2 phosphate + 2,5-diamino-6-(5-phospho-D-ribosylamino)pyrimidin-4(3H)-one + formate (EC 3.5.4.25)
   enzyme: GTP cyclohydrolase II, encoded by RIB1 (YBL033C); cofactors: Zn2+; evidence: experimental, PMID 4555411
2. 2,5-diamino-6-(5-phospho-D-ribosylamino)pyrimidin-4(3H)-one + NADH + H+ => 2,5-diamino-6-(5-phospho-D-ribitylamino)pyrimidin-4(3H)-one + NAD+ (EC 1.1.1.302)
   enzyme: 2,5-diamino-6-(ribosylamino)-4(3H)-pyrimidinone 5'-phosphate reductase, encoded by RIB7 (YBR153W); evidence: experimental, PMID 4555411
3. H+ + 2,5-diamino-6-(5-phospho-D-ribitylamino)pyrimidin-4(3H)-one + H2O => 5-amino-6-(5-phospho-D-ribitylamino)uracil + ammonium (EC 3.5.4.26)
   enzyme: 2,5-diamino-6-ribitylamino-4(3H)-pyrimidinone 5'-phosphate deaminase, encoded by RIB2 (YOL066C); evidence: experimental, PMID 4555411
4. 5-amino-6-(5-phospho-D-ribitylamino)uracil + H2O => 5-amino-6-(D-ribitylamino)uracil + phosphate (EC 3.1.3.104)
   no enzyme is linked to this step in the database
5. reaction without a stored equation
   follows step 1
6. reaction without a stored equation
7. D-ribulose 5-phosphate => H+ + formate + 1-deoxy-L-glycero-tetrulose 4-phosphate (EC 4.1.99.12)
   enzyme: 3,4-dihydroxy-2-butanone-4-phosphate synthase, encoded by RIB3 (YDR487C)
8. 5-amino-6-(D-ribitylamino)uracil + 1-deoxy-L-glycero-tetrulose 4-phosphate => H+ + 6,7-dimethyl-8-(1-D-ribityl)lumazine + phosphate + 2 H2O (EC 2.5.1.78)
   enzyme: 6,7-dimethyl-8-ribityllumazine synthase, encoded by RIB4 (YOL143C); evidence: experimental, PMID 7559556
   follows step 4, 6
9. H+ + 2 6,7-dimethyl-8-(1-D-ribityl)lumazine => 5-amino-6-(D-ribitylamino)uracil + riboflavin (EC 2.5.1.9)
   enzyme: riboflavine synthetase, encoded by RIB5 (YBR256C); evidence: experimental, PMID 7814407
10. riboflavin + ATP => H+ + FMN + ADP (EC 2.7.1.26)
   enzyme: riboflavin kinase, encoded by FMN1 (YDR236C); evidence: experimental, PMID 10887197
11. FMN + ATP + H+ <=> FAD + diphosphate (EC 2.7.7.2)
   enzyme: FAD synthetase, encoded by FAD1 (YDL045C); evidence: experimental, PMID 7799934

Genes (8): RIB1, RIB7, RIB2, RIB3, RIB4, RIB5, FMN1, FAD1

Pathway name: riboflavin, FMN and FAD biosynthesis

Identifier: YEAST-RIBOSYN-PWY
Synonyms: ribosyn2
Pathway class: Cofactor, Carrier, and Vitamin Biosynthesis
References: PMID 7559556, 9068650, 2437875, 7814407

Summary:
The first committed step of riboflavin biosynthesis in S. cerevisiae is the conversion of GTP to 2,5-diamino-6-(ribosylamino)-4-(3H)-pyrimidinone 5-phosphate (DRAP) via GTP cyclohydrolase II (Rib1p). DRAP is then converted to 5-amino-6-ribitylamino-2,4-(1H,3H)-pyrimidinedione 5-phosphate in two steps: reduction of the ribosyl side chain of DRAP by Rib7p, followed by deamination of the pyrimidine ring via Rib2p. These two steps occur in the reverse order relative to the riboflavin synthesis pathway in bacteria, where deamination of DRAP precedes reduction. The product of the Rib2p reaction is then dephosphorylated and condensed via lumazine synthase (Rib4p) with 4-dihydroxy-2-butanone-4-phosphate, a metabolite of ribulose-5-phosphate. This condensation reaction results in the formation of 6,7-dimethyl-8-(1-D-ribityl)-lumazine. In the final step of the pathway, one molecule of 6,7-dimethyl-8-(1-D-ribityl)-lumazine donates a four-carbon moiety to a second molecule via riboflavin synthase (Rib5p), transforming the xylene ring of 6,7-dimethyl-8-(1-D-ribityl)-lumazine into the isoalloxazine ring of riboflavin. Riboflavin may then go on to be phosphorylated by riboflavin kinase (Fmn1p) to form FMN, and FMN itself can be converted to FAD via FAD synthetase (Fad1p).

References: [PMID 24373875][PMID 7814407]
